MNXR149514: reaction in the MetaNetX namespace

Reaction: gibberellin A14 aldehyde (MNXM5767) = (1R,2S,4R,8S,9S,12R)-2-Formyl-4,8-dimethyl-13-methylidenetetracyclo[10.2.1.01,9.03,8]pentadecane-4-carboxylic acid (MNXM729721)
Not balanced or not checked.
Compounds:
- gibberellin A14 aldehyde (MNXM5767; chebi:143960), C20H27O4, charge -1, SMILES C=C1C[C@]23C[C@H]1CC[C@H]2[C@]1(C)CC[C@H](O)[C@@](C)(C(=O)[O-])[C@H]1[C@@H]3C=O
- (1R,2S,4R,8S,9S,12R)-2-Formyl-4,8-dimethyl-13-methylidenetetracyclo[10.2.1.01,9.03,8]pentadecane-4-carboxylic acid (MNXM729721; chebi:181385), C20H28O3, charge 0, SMILES C=C1C[C@]23C[C@H]1CC[C@H]2[C@]1(C)CCC[C@@](C)(C(=O)O)C1[C@@H]3C=O

The same reaction in each source database:
- KEGG R06341: Gibberellin A12 aldehyde <=> Gibberellin A14 aldehyde
